Class: protein

Ligands:
- Approved drug: simeprevir (inhibitor, inhibition, selective; pKi 9.4; hepatitis c virus; PMID 18678486)

Target: Hepatitis C virus genome polyprotein
Family: Other viral proteins